PAIP1: innate immunity interactions
Curated in InnateDB. Organism: Homo sapiens.

BMI1 interacts with PAIP1 (physical association). coimmunoprecipitation, epithelial cell, prostate gland, PMID 24457600; affinity chromatography technology, PMID 24457600